Drug: Sodium fluoride (JAN/USP)
KEGG drug D00943
Also called: Fluorinse (TN)

Properties:
* Formula: Na. F
* Exact mass: 41.9882
* Mol weight: 41.99

Efficacy:
* Dental caries prophylactic

Diseases:
* Dental caries

Classification:
* Anatomical Therapeutic Chemical (ATC) classification > A ALIMENTARY TRACT AND METABOLISM > A01 STOMATOLOGICAL PREPARATIONS > A01A STOMATOLOGICAL PREPARATIONS > A01AA Caries prophylactic agents > A01AA01 Sodium fluoride
* Anatomical Therapeutic Chemical (ATC) classification > A ALIMENTARY TRACT AND METABOLISM > A12 MINERAL SUPPLEMENTS > A12C OTHER MINERAL SUPPLEMENTS > A12CD Fluoride > A12CD01 Sodium fluoride
* USP drug classification > Electrolytes/Minerals/Metals/Vitamins > Electrolyte/ Mineral Replacement > Fluoride
* Therapeutic category of drugs in Japan > 2  Agents affecting individual organs > 27  Dental preparations > 279  Miscellaneous > 2790  Miscellaneous
* Classification of Japanese OTC drugs > Agents for dental and stomatological use > 76 Other agents for dental and stomatological use
* Risk category of Japanese OTC drugs > Third-class OTC drugs > Inorganic and organic chemicals > Sodium fluoride
* Rx-to-OTC switch list in the USA [br08315.html]
* Rx-to-OTC switch list in Japan [br08314.html]

Comment:
* Same as: C08142
* Therapeutic category: 2790
* ATC code: A01AA01 A12CD01
* Product: D00943<JP>

Cross-references:
* CAS: 7681-49-4
* PubChem: 7848006
* NIKKAJI: J44.030B
